Drug group: Cyclamic acid
KEGG drug group DG02871

Members
* D02442  Cyclamic acid (USAN)
* D02443  Sodium cyclamate (INN)
* D02444  Calcium cyclamate
